EC 2.4.1 (BRENDA)
BRENDA pathways: dolichyl-diphosphooligosaccharide biosynthesis; lipid metabolism; tyrosine metabolism
KEGG pathways: Anthocyanin biosynthesis; Betalain biosynthesis; Biosynthesis of 12-, 14- and 16-membered macrolides; Biosynthesis of secondary metabolites; Biosynthesis of type II polyketide products; Carotenoid biosynthesis; Flavone and flavonol biosynthesis; Flavonoid biosynthesis; Fructose and mannose metabolism; Galactose metabolism; Glycosphingolipid biosynthesis - ganglio series; Glycosphingolipid biosynthesis - globo and isoglobo series; Glycosphingolipid biosynthesis - lacto and neolacto series; Glycosylphosphatidylinositol (GPI)-anchor biosynthesis; Mucin type O-glycan biosynthesis; N-Glycan biosynthesis; Other types of O-glycan biosynthesis; Sphingolipid metabolism; Stilbenoid, diarylheptanoid and gingerol biosynthesis; Tyrosine metabolism; Various types of N-glycan biosynthesis; Zeatin biosynthesis
MetaCyc pathways: (+)-secoisolariciresinol diglucoside biosynthesis; 2,4,6-trinitrotoluene degradation; 6'-deoxychalcone metabolism; A series fagopyritols biosynthesis; B series fagopyritols biosynthesis; Brucella abortus O antigen biosynthesis; C25,25 CDP-archaeol biosynthesis; Escherichia coli serotype O:104 O antigen biosynthesis; Escherichia coli serotype O:107 O antigen biosynthesis; Escherichia coli serotype O:111/Salmonella enterica serotype O:35 O antigen biosynthesis; Escherichia coli serotype O:117 O antigen biosynthesis; Escherichia coli serotype O:128 O antigen biosynthesis; Escherichia coli serotype O:149/Shigella boydii serotype O1 O antigen biosynthesis; Escherichia coli serotype O:15 O antigen biosynthesis; Escherichia coli serotype O:152 O antigen biosynthesis; Escherichia coli serotype O:157/Salmonella enterica serotype O:30 O antigen biosynthesis; Escherichia coli serotype O:169 O antigen biosynthesis; Escherichia coli serotype O:177 O antigen biosynthesis; Escherichia coli serotype O:183/Shigella boydii serotype O:10 O antigen biosynthesis; Escherichia coli serotype O:1B/Salmonella enterica serotype O:42 O antigen biosynthesis; Escherichia coli serotype O:2 O antigen biosynthesis; Escherichia coli serotype O:21/Salmonella enterica serotype O:38 O antigen biosynthesis; Escherichia coli serotype O:49 O antigen biosynthesis; Escherichia coli serotype O:50 O antigen biosynthesis; Escherichia coli serotype O:51/Salmonella enterica serotype O:57 O antigen biosynthesis; Escherichia coli serotype O:52 O antigen biosynthesis; Escherichia coli serotype O:55/Salmonella enterica serotype O:50 O antigen biosynthesis; Escherichia coli serotype O:56 O antigen biosynthesis; Escherichia coli serotype O:7 O antigen biosynthesis; Escherichia coli serotype O:71/Salmonella enterica serotype O:28ac O antigen biosynthesis; Escherichia coli serotype O:77/Salmonella enterica serotype O:6,14 O antigen biosynthesis; Escherichia coli serotype O:8 O antigen biosynthesis; Escherichia coli serotype O:85/Salmonella enterica serotype O:17 O antigen biosynthesis; Escherichia coli serotype O:9 O antigen biosynthesis; H. pylori 26695 O-antigen biosynthesis; N-methylanthraniloyl-beta-D-glucopyranose biosynthesis; Porphyromonas gingivalis O-LPS antigen biosynthesis; Salmonella enterica serotype O:13 O antigen biosynthesis; Salmonella enterica serotype O:18 O antigen biosynthesis; Salmonella enterica serotype O:2 O antigen biosynthesis; Salmonella enterica serotype O:3,10 O antigen biosynthesis; Salmonella enterica serotype O:39 O antigen biosynthesis; Salmonella enterica serotype O:4 O antigen biosynthesis (group B1); Salmonella enterica serotype O:54 O antigen biosynthesis; Salmonella enterica serotype O:6,7 O antigen biosynthesis; Salmonella enterica serotype O:9 O antigen biosynthesis; Salmonella enterica serotype O:9,46 O antigen biosynthesis; Salmonella enterica serotype O:9,46,27 O antigen biosynthesis; Shigella boydii serotype 6 O antigen biosynthesis; acetan biosynthesis; acylated cyanidin galactoside biosynthesis; afrormosin conjugates interconversion; ajugose biosynthesis I (galactinol-dependent); ajugose biosynthesis II (galactinol-independent); aloesone biosynthesis II; alpha-dystroglycan glycosylation; alpha-solanine/alpha-chaconine biosynthesis; alpha-tomatine biosynthesis; amaranthin biosynthesis; ansamitocin P biosynthesis; anthocyanidin modification (Arabidopsis); anthocyanidin sophoroside metabolism; apigenin glycosides biosynthesis; apigeninidin 5-O-glucoside biosynthesis; arginomycin biosynthesis; astaxanthin dirhamnoside biosynthesis; aurone biosynthesis; avenacin A-1 biosynthesis; baicalein metabolism; benzoyl-beta-D-glucopyranose biosynthesis; betacyanin biosynthesis; blasticidin S biosynthesis; calycosin 7-O-glucoside biosynthesis; candicidin biosynthesis; cardenolide glucosides biosynthesis; chalcone 2'-O-glucoside biosynthesis; colanic acid (Escherichia coli K12) biosynthesis; crocetin biosynthesis; curcumin glucoside biosynthesis; cyanidin 3,7-diglucoside polyacylation biosynthesis; cytokinin-O-glucosides biosynthesis; cytokinins 7-N-glucoside biosynthesis; cytokinins 9-N-glucoside biosynthesis; daphnetin modification; daunorubicin biosynthesis; des-methyl avenacin A-1 biosynthesis; esculetin modification; eupatolitin 3-O-glucoside biosynthesis; flavonoid di-C-glucosylation; flavonol acylglucoside biosynthesis II - isorhamnetin derivatives; fructan biosynthesis; gala-series glycosphingolipids biosynthesis; galactosylcyclitol biosynthesis; genistin gentiobioside biosynthesis; gentisate 5-O-beta-D-xylopyranoside biosynthesis; geranyl beta-primeveroside biosynthesis; ginsenosides biosynthesis; globo-series glycosphingolipids biosynthesis; hesperitin glycoside biosynthesis; hispidol and hispidol 4'-O-beta-D-glucoside biosynthesis; hygromycin B biosynthesis; indole-3-acetate inactivation I; indole-3-acetate inactivation III; indole-3-acetate inactivation IV; indole-3-acetate inactivation VI; indole-3-acetate inactivation VIII; isovitexin glycosides biosynthesis; jasmonoyl-L-isoleucine inactivation; kaempferide triglycoside biosynthesis; kaempferol diglycoside biosynthesis (pollen-specific); kaempferol gentiobioside biosynthesis; kaempferol glycoside biosynthesis (Arabidopsis); leucine-derived hydroxynitrile glucoside biosynthesis; lipid A-core biosynthesis (Brucella); lipid A-core biosynthesis (E. coli K-12); lipid A-core biosynthesis (H. pylori); lipid A-core biosynthesis (P. gingivalis); lipid A-core biosynthesis (Salmonella); luteolin glycosides biosynthesis; luteolinidin 5-O-glucoside biosynthesis; mannosylerythritol lipids biosynthesis; maysin biosynthesis; megalomicin A biosynthesis; mithramycin biosynthesis; mitomycin biosynthesis; monolignol glucosides biosynthesis; mycinamicin biosynthesis; mycolyl-arabinogalactan-peptidoglycan complex biosynthesis; myricetin gentiobioside biosynthesis; myxol-2' fucoside biosynthesis; naringenin glycoside biosynthesis; neolacto-series glycosphingolipids biosynthesis; nystatin biosynthesis; oleandomycin activation/inactivation; oleandomycin biosynthesis; paromomycin biosynthesis; pelargonidin conjugates biosynthesis; peptidoglycan biosynthesis III (mycobacteria); phenylethanol glycoconjugate biosynthesis; phenylpropanoid volatiles glycoconjugation (tomato); podophyllotoxin glucosides metabolism; poly(3-O-beta-D-glucopyranosyl-N-acetylgalactosamine 1-phosphate) wall teichoic acid biosynthesis; polyhydroxydecanoate biosynthesis; polymethylated quercetin glucoside biosynthesis I - quercetin series (Chrysosplenium); polymethylated quercetin glucoside biosynthesis II - quercetagetin series (Chrysosplenium); proanthocyanidins biosynthesis from flavanols; protein N-glycosylation (Haloferax volcanii); protein N-glycosylation (Methanococcus voltae); protein N-glycosylation initial phase (eukaryotic); protein N-glycosylation processing of mannoproteins (cis-Golgi, yeast); protein N-glycosylation processing of proteins targeted for retention in cellular organelles (cis-Golgi, yeast); protein O-glycosylation (Neisseria); protein O-mannosylation I (yeast); protein O-mannosylation II (mammals, core M1 and core M2); prunasin and amygdalin biosynthesis; quercetin diglycoside biosynthesis (pollen-specific); quercetin gentiotetraside biosynthesis; quercetin glucoside biosynthesis (Allium); quercetin glycoside biosynthesis (Arabidopsis); rhabduscin biosynthesis; rosamicin biosynthesis; rose anthocyanin biosynthesis I (via cyanidin 5-O-beta-D-glucoside); salicortin biosynthesis; salicylate glucosides biosynthesis II; salicylate glucosides biosynthesis III; salicylate glucosides biosynthesis IV; salidroside biosynthesis; salvianin biosynthesis; saponin biosynthesis II; saponin biosynthesis III; saponin biosynthesis IV; sesaminol glucoside biosynthesis; shisonin biosynthesis; sibiromycin biosynthesis; solasodine glycosylation; sophorolipid biosynthesis; sphingolipid biosynthesis (plants); spinosyn biosynthesis; staurosporine biosynthesis; stellariose and mediose biosynthesis; steviol glucoside biosynthesis (rebaudioside A biosynthesis); succinoglycan biosynthesis; superpathway of anthocyanin biosynthesis (from cyanidin and cyanidin 3-O-glucoside); superpathway of anthocyanin biosynthesis (from delphinidin 3-O-glucoside); superpathway of anthocyanin biosynthesis (from pelargonidin 3-O-glucoside); superpathway of methylsalicylate metabolism; superpathway of scopolin and esculin biosynthesis; teichuronic acid biosynthesis (B. subtilis 168); trichloroethene degradation; tropane alkaloids biosynthesis; tuberonate glucoside biosynthesis; type IV lipoteichoic acid biosynthesis (S. pneumoniae); violdelphin biosynthesis; vitamin K degradation; vitexin and derivatives biosynthesis; wogonin metabolism; xanthan biosynthesis; xylan biosynthesis; xyloglucan biosynthesis